Candidate Homo sapiens genes, from OCR of the figure and alias matching: SHH, SMO, PTCH1, SUFU, GLI3, GLI2, BAMBI, MYC, IGFBP2, HES1, SFRP2, SFRP1

Caption: Sonic hedgehog (SHH) pathway. Patched 1 homolog (PTCH1) is activated either by binding of SHH ligand from a signaling cell or by intrinsic mutation, leading to relocalization of Smoothened (SMO) from the cell membrane. This activation results in signaling through Costal, COS, and suppressor of fused homolog (SuFu) and subsequent activation of GLI 1/2 transcription factors. Activated GLI transcription factors, which translocate to the nucleus, upregulate some genes—including cyclin-dependent kinases D and E (cyclin D and E); hedgehog-interacting protein (HIP), insulin-like growth factor binding protein-2 (IGFBP-2) and other IGFBPs, hairy and enhancer of split 1 (Hes1), sclerosin domain-containing 1 (Sostdc), phosphatidic acid phosphatase type 2B (Ppap2b), and bone morphogenic protein (BMP)—and downregulate others, including BMP and activin membrane-bound inhibitor (Bambi) and secreted frizzle-related protein 1–2 (Sfrp1-2). Upregulation of IGFBP-2 presumably results in an increase in IGFBP-2 expression in K14+ cells and in secretion of IGFBP-2 into the extracellular space around K14+ cells.
Paper: Molecular Conversations and the Development of the Hair Follicle and Basal Cell Carcinoma. Pamela Jo Harris, et al. Cancer Prev Res (Phila). ;3(10):1217-1221. PMC2992967, F2
Pathway figure: Sonic hedgehog (SHH) pathway
